Organism: Streptococcus pyogenes serotype M12 (strain MGAS9429)

Sub-pathway: D-glyceraldehyde 3-phosphate and glycerone phosphate from D-glucose
Step 2 of 4: Glucose-6-phosphate isomerase, gene pgi (MGAS9429_Spy0187), UniProt Q1JNM4, EC 5.3.1.9
  alpha-D-glucose 6-phosphate = beta-D-fructose 6-phosphate [RHEA:11816]
  Location: Cytoplasm
  Evidence for the pathway: by sequence model
Step 3 of 4: ATP-dependent 6-phosphofructokinase, gene pfkA (MGAS9429_Spy1093), UniProt Q1JLD9, EC 2.7.1.11
  beta-D-fructose 6-phosphate + ATP = beta-D-fructose 1,6-bisphosphate + ADP + H(+) [RHEA:16109]
  Cofactors: Mg(2+)
  Regulation: Allosterically activated by ADP and other diphosphonucleosides, and allosterically inhibited by phosphoenolpyruvate.
  Location: Cytoplasm
  Evidence for the pathway: by sequence model

Sub-pathway: D-glyceraldehyde 3-phosphate from glycerone phosphate
Step 1 of 1: Triosephosphate isomerase, gene tpiA (MGAS9429_Spy0499), UniProt Q1JMR2, EC 5.3.1.1
  D-glyceraldehyde 3-phosphate = dihydroxyacetone phosphate [RHEA:18585]
  Location: Cytoplasm
  Evidence for the pathway: by sequence model

Sub-pathway: pyruvate from D-glyceraldehyde 3-phosphate
Step 2 of 5: Phosphoglycerate kinase, gene pgk (MGAS9429_Spy1604), UniProt Q1JK32, EC 2.7.2.3
  (2R)-3-phosphoglycerate + ATP = (2R)-3-phospho-glyceroyl phosphate + ADP [RHEA:14801]
  Location: Cytoplasm
  Evidence for the pathway: by sequence model
Step 3 of 5: 2,3-bisphosphoglycerate-dependent phosphoglycerate mutase, gene gpmA (MGAS9429_Spy1212), UniProt Q1JL20, EC 5.4.2.11
  (2R)-2-phosphoglycerate = (2R)-3-phosphoglycerate [RHEA:15901]
  Evidence for the pathway: by sequence model
Step 4 of 5: Enolase, gene eno (MGAS9429_Spy0609), UniProt Q1JML5, EC 4.2.1.11
  (2R)-2-phosphoglycerate = phosphoenolpyruvate + H2O [RHEA:10164]
  Cofactors: Mg(2+)
  Location: Cytoplasm. Secreted. Cell surface
  Function: Catalyzes the reversible conversion of 2-phosphoglycerate (2-PG) into phosphoenolpyruvate (PEP). It is essential for the degradation of carbohydrates via glycolysis.
  Evidence for the pathway: by sequence model

Pathway: glycolysis (carbohydrate degradation) in Streptococcus pyogenes serotype M12 (strain MGAS9429).
